Pathway: heme O biosynthesis
Organism: Anaplasma marginale (strain St. Maries)

Class: Porphyrin-containing compound metabolism

Sub-pathway: heme O from protoheme
Step 1 of 1: Protoheme IX farnesyltransferase, gene ctaB (AM1009), UniProt Q5P9Y8, EC 2.5.1.141
  heme b + (2E,6E)-farnesyl diphosphate + H2O = Fe(II)-heme o + diphosphate [RHEA:28070]
  Location: Cell inner membrane; Multi-pass membrane protein
  Function: Converts heme B (protoheme IX) to heme O by substitution of the vinyl group on carbon 2 of heme B porphyrin ring with a hydroxyethyl farnesyl side group.
  Evidence for the pathway: by sequence model
